Fbxw2: innate immunity interactions
Curated in InnateDB. Organism: Mus musculus.

- CUL1 interacts with Fbxw2 (physical association). anti tag coimmunoprecipitation, kidney cell line, PMID 11735228
- Cul1 interacts with Fbxw2 (physical association). anti tag coimmunoprecipitation, kidney cell line, PMID 10585767; affinity chromatography technology, PMID 11735228; affinity chromatography technology, PMID 10585767
- Fbxw2 interacts with Skp1a (physical association). anti tag coimmunoprecipitation, kidney cell line, PMID 10585767; affinity chromatography technology, PMID 11735228; affinity chromatography technology, PMID 10585767
- SKP1 interacts with Fbxw2 (physical association). anti tag coimmunoprecipitation, kidney cell line, PMID 11735228